Pathway: hydrogen sulfide biosynthesis
Organism: Shewanella oneidensis (strain ATCC 700550 / JCM 31522 / CIP 106686 / LMG 19005 / NCIMB 14063 / MR-1)

Class: Sulfur metabolism

Sub-pathway: sulfite from sulfate
Step 1 of 3: Sulfate adenylyltransferase subunit 2, gene cysD (SO_3727), UniProt Q8EB09, EC 2.7.7.4
  sulfate + ATP + H(+) = adenosine 5'-phosphosulfate + diphosphate [RHEA:18133]
  Function: With CysN forms the ATP sulfurylase (ATPS) that catalyzes the adenylation of sulfate producing adenosine 5'-phosphosulfate (APS) and diphosphate, the first enzymatic step in sulfur assimilation pathway. APS synthesis involves the formation of a high-energy phosphoric-sulfuric acid anhydride bond driven by GTP hydrolysis by CysN coupled to ATP hydrolysis by CysD.
  Evidence for the pathway: by sequence model
Step 1 of 3: Sulfate adenylyltransferase subunit 1, gene cysN (SO_3726), UniProt Q8EB10, EC 2.7.7.4
  sulfate + ATP + H(+) = adenosine 5'-phosphosulfate + diphosphate [RHEA:18133]
  Evidence for the pathway: by sequence model
Step 2 of 3: Adenylyl-sulfate kinase, gene cysC (SO_3723), UniProt Q8EB13, EC 2.7.1.25
  adenosine 5'-phosphosulfate + ATP = 3'-phosphoadenylyl sulfate + ADP + H(+) [RHEA:24152]
  Evidence for the pathway: by sequence model
Step 3 of 3: Phosphoadenosine 5'-phosphosulfate reductase, gene cysH (SO_3736), UniProt Q8EB01, EC 1.8.4.8
  [thioredoxin]-disulfide + sulfite + adenosine 3',5'-bisphosphate + 2 H(+) = [thioredoxin]-dithiol + 3'-phosphoadenylyl sulfate [RHEA:11724]
  Location: Cytoplasm
  Evidence for the pathway: by sequence model

Sub-pathway: hydrogen sulfide from sulfite (NADPH route)
Step 1 of 1: Sulfite reductase [NADPH] hemoprotein beta-component, gene cysI (SO_3737), UniProt Q8EB00, EC 1.8.1.2
  hydrogen sulfide + 3 NADP(+) + 3 H2O = sulfite + 3 NADPH + 4 H(+) [RHEA:13801]
  Cofactors: siroheme, [4Fe-4S] cluster
  Evidence for the pathway: by sequence model
Step 1 of 1: Sulfite reductase [NADPH] flavoprotein alpha-component, gene cysJ (SO_3738), UniProt Q8EAZ9, EC 1.8.1.2
  hydrogen sulfide + 3 NADP(+) + 3 H2O = sulfite + 3 NADPH + 4 H(+) [RHEA:13801]
  Cofactors: FAD, FMN
  Evidence for the pathway: by sequence model
